TMEM106A (Homo sapiens): relations recorded in Comparative Toxicogenomics Database
This database curates links between chemicals and genes. Its gene-to-gene pairs are inferred by rule, often only because both genes are linked to the same chemical, so the cited papers may not show a direct effect.

TMEM106A is affected by 17beta-estradiol [PMID 20106945, 21632981]; Arsenic Trioxide [PMID 26705709]; CGP 52608 [PMID 28238834]; Zinc deficiency [PMID 22171008]; aflatoxin B1 [PMID 27153756]; aristolochic acid A [PMID 33212167]; benzo[a]pyrene [PMID 20106945, 21632981]; butan-1-ol [PMID 29432896]; cadmium atom [PMID 35301059]; cadmium dichloride [PMID 24982889, 26472689]; caffeine [PMID 35688186]; cyclosporin A [PMID 25562108]; dicrotophos [PMID 28302478]; doxorubicin [PMID 29803840]; hydroquinone [PMID 31256213]; lead(0) [PMID 19921347]; methylmercury chloride [PMID 28001369]; nickel atom [PMID 24768652, 25583101]; quercetin [PMID 21632981]; silicon dioxide [PMID 25895662]; sunitinib [PMID 31533062]; temozolomide [PMID 31758290].
TMEM106A is in a complex with RORA.